dopaminoquinone (Homo sapiens): relations recorded in Recon X
Pathway Commons derived these pairs by rule from the database's reactions. Any PMIDs belong to those reactions, and may not test the pair.

dopaminoquinone is produced from dopaminium(1+) [PMID 9164836]; hydrogen peroxide [PMID 9164836].
dopaminoquinone is used to produce dopaminium(1+) [PMID 9164836]; hydrogen peroxide [PMID 9164836].
dopaminoquinone reacts with glutathionate(1-) [PMID 9164836, 10903891].